# Amplified AR to androgen receptor signaling pathway
KEGG network element N00084, Homo sapiens
Type: Variant

[Definition]
(T,DHT) -> AR* => KLK3

[Steps]
1. (T,DHT) (Testosterone, Dihydrotestosterone) activates AR*.
2. AR* induces expression of KLK3.

[Variants]
367v1 (AR*)  AR amplification

[Metabolites]
Testosterone (C00535)
Dihydrotestosterone (C03917)

[Genes]
AR; androgen receptor (GeneID 367)
KLK3; kallikrein related peptidase 3 (GeneID 354)

[Network maps]
Prostate cancer (nt06272)
Nuclear receptor signaling (cancer) (nt06227)

[Pathways]
Prostate cancer (hsa05215)

[Diseases]
Prostate cancer (H00024)

[References]
Nelson WG et al. Prostate cancer. N Engl J Med 349:366-81 (2003) doi:10.1056/NEJMra021562
Culig Z et al. Mutant androgen receptor detected in an advanced-stage prostatic carcinoma is activated by adrenal androgens and progesterone. Mol Endocrinol 7:1541-50 (1993) PMID:8145761
Pienta KJ and Bradley D. Mechanisms underlying the development of androgen-independent prostate cancer. Clin Cancer Res 12:1665-71 (2006) doi:10.1158/1078-0432.CCR-06-0067
Feldman BJ and Feldman D. The development of androgen-independent prostate cancer. Nat Rev Cancer 1:34-45 (2001) doi:10.1038/35094009
Koivisto P et al. Androgen receptor gene and hormonal therapy failure of prostate cancer. Am J Pathol 152:1-9 (1998) PMID:9422516
